Synergistically acting agonists and antagonists of G protein–coupled receptors prevent photoreceptor cell degeneration
Synergistically acting agonists and antagonists of G protein–coupled receptors prevent photoreceptor cell degeneration. Yu Chen, et al. Sci Signal. 2016;9(438):ra74-ra74. PMC4972460, F8

Bright light exposure causes retinal degeneration that is associated with perturbation of retinal transcriptome homeostasis manifested as dysregulation of multiple gene sets, including but not limited to down-regulation of the phototransduction pathway and up-regulation of the apoptosis pathway, p53 signaling, cytokine-cytokine receptor interactions, and chemokine signaling. Pretreatment with individual drugs that act as antagonists at Gs-coupled GPCRs, agonists at Gi-coupled GPCRs, or antagonists at Gq-coupled GPCRs results in retinal protection. We found that, when each drug is delivered at lower subeffective doses, combinations of these drugs acting synergistically upon different GPCRs protected retinas from bright light–induced degeneration. The retinal protection by different treatment modalities, namely, monotherapy at high doses or combined treatments consisting of subeffective doses of drugs, not only prevents light-induced changes in common gene sets but also affects gene sets specific to each treatment. Combined treatment results in improved preservation of the retinal transcriptome compared to that conferred by monotherapy and may also offer the benefit of reduced side effects because of lower doses required for effectiveness.
